A proposed model for the crosstalk between the cell wall integrity (CWI) pathway and several other pathways in M agnaporthe oryzae
Phosphodiesterase MoPdeH targets MoMck1 of the conserved mitogen‐activated protein (MAP) kinase signalling pathway to regulate cell wall integrity in rice blast fungus M agnaporthe oryzae . Ziyi Yin, et al. Mol Plant Pathol. 2016 Jun;17(5):654-668. PMC6638318, F8

A proposed model for the crosstalk between the cell wall integrity (CWI) pathway and several other pathways in M agnaporthe oryzae. There might be novel crosstalk between the CWI pathway and cyclic adenosine monophosphate (cAMP) pathway through MoPdeH. The CWI pathway may also crosstalk with the dithiothreitol (DTT)‐induced unfolded protein response (UPR) pathway and the high osmolarity glycerol (HOG) pathway. The question mark represents an unknown sensor protein which can respond to endoplasmic reticulum (ER) stress (DTT) and subsequently activate the phosphorylation of the CWI pathway.

Candidate Homo sapiens genes, from OCR of the figure and alias matching: GNB5, GNB1, GNB2, GNB3, GNB4
